EIF3I: innate immunity interactions
Curated in InnateDB. Organism: Homo sapiens.

- RNF2 (RING1B) physically associates with EIF3I (physical association). anti bait coimmunoprecipitation, epithelial cell, prostate gland, PMID 24457600